Riboflavin metabolism in Xylella fastidiosa
Subsystem of Oliveira2022 - GSM Model of the Xylella fastidiosa’s_iMS508 (BioModels MODEL2205020002), a genome-scale metabolic model of Xylella fastidiosa. It holds 10 reactions and 7 genes.

1. GTP+3H2O=>Formate+2,5-Diamino-6-(5-phospho-D-ribosylamino)pyrimidin-4(3H)-one+Diphosphate (R00425__cytop), EC 3.5.4.25
   GTP + 3 H2O → 2,5-Diamino-6-(5-phospho-D-ribosylamino)pyrimidin-4(3H)-one + Diphosphate + Formate  (cytoplasmic)
   Genes: B9J09_RS04735 or B9J09_RS09825

2. 2,5-Diamino-6-(5-phospho-D-ribosylamino)pyrimidin-4(3H)-one+H2O=>5-Amino-6-(5'-phosphoribosylamino)uracil+Ammonia (R03459__cytop), EC 3.5.4.26
   2,5-Diamino-6-(5-phospho-D-ribosylamino)pyrimidin-4(3H)-one + H2O → 5-Amino-6-(5\'-phosphoribosylamino)uracil + Ammonia  (cytoplasmic)
   Genes: B9J09_RS09835

3. 5-Amino-6-(5'-phospho-D-ribitylamino)uracil+NADP+=>5-Amino-6-(5'-phosphoribosylamino)uracil+NADPH+H+ (R03458__cytop), EC 1.1.1.193
   NADPH + 5-Amino-6-(5\'-phosphoribosylamino)uracil + H+ → NADP+ + 5-Amino-6-(5\'-phospho-D-ribitylamino)uracil  (cytoplasmic)
   Genes: B9J09_RS09835

4. 5-Amino-6-(5'-phospho-D-ribitylamino)uracil+H2O=>5-Amino-6-(1-D-ribitylamino)uracil+Orthophosphate (R07280__cytop), EC 3.1.3.104
   5-Amino-6-(5\'-phospho-D-ribitylamino)uracil + H2O → 5-Amino-6-(1-D-ribitylamino)uracil + Orthophosphate  (cytoplasmic)

5. 5-Amino-6-(1-D-ribitylamino)uracil+L-3,4-Dihydroxybutan-2-one4-phosphate=>6,7-Dimethyl-8-(D-ribityl)lumazine+2H2O+Orthophosphate (R04457__cytop), EC 2.5.1.78
   L-3,4-Dihydroxybutan-2-one 4-phosphate + 5-Amino-6-(1-D-ribitylamino)uracil → 6,7-Dimethyl-8-(D-ribityl)lumazine + Orthophosphate + 2 H2O  (cytoplasmic)
   Genes: ribH

6. 26,7-Dimethyl-8-(D-ribityl)lumazine=>Riboflavin+5-Amino-6-(1-D-ribitylamino)uracil (R00066__cytop), EC 2.5.1.9
   2 6,7-Dimethyl-8-(D-ribityl)lumazine → 5-Amino-6-(1-D-ribitylamino)uracil + Riboflavin  (cytoplasmic)
   Genes: B9J09_RS09830

7. ATP+Riboflavin=>ADP+FMN (R00549__cytop), EC 2.7.1.26
   ATP + Riboflavin → ADP + FMN  (cytoplasmic)
   Genes: B9J09_RS02960

8. ATP+FMN=>Diphosphate+FAD (R00161__cytop), EC 2.7.7.2
   ATP + FMN → Diphosphate + FAD  (cytoplasmic)
   Genes: B9J09_RS02960

9. FAD+H2O=>AMP+FMN (R00160__cytop), EC 3.6.1.9, 3.6.1.18
   FAD + H2O → AMP + FMN  (cytoplasmic)
   Genes: B9J09_RS09080

10. D-Ribulose5-phosphate=>L-3,4-Dihydroxybutan-2-one4-phosphate+Formate (R07281__cytop), EC 4.1.99.12
   D-Ribulose 5-phosphate → L-3,4-Dihydroxybutan-2-one 4-phosphate + Formate  (cytoplasmic)
   Genes: B9J09_RS09825

Genes: B9J09_RS09835, B9J09_RS02960, B9J09_RS04735, B9J09_RS09825, ribH, B9J09_RS09830, B9J09_RS09080